Organism: Homo sapiens

Ligands in cell-cell communication lists:
CD59 (CD59 glycoprotein): listed by Cellinker (via LIANA), LIANA consensus, NicheNet v2
CEACAM6 (Cell adhesion molecule CEACAM6): listed by Cellinker (via LIANA), NicheNet v2
NTM (Neurotrimin): listed by NicheNet v2
POSTN (Periostin): listed by ConnectomeDB2025; PMID 36325910
SPARC (SPARC): listed by ConnectomeDB2025; PMID 16670288
TGFBI (Transforming growth factor-beta-induced protein ig-h3): listed by ConnectomeDB2025; PMID 36325910

Receptor: STAB1
Protein name: Stabilin-1